Automatic matches of the figure's words to Drosophila melanogaster gene names (unchecked): piwi, zuc, Hen1

Caption: Integrated Mechanisms of piRNA Biogenesis and Gene Silencing Pathways. I. Primary piRNA Processing Pathway: Long single-stranded piRNA precursors, transcribed from piRNA clusters, are exported to the cytoplasm and processed into primary piRNA intermediates. These intermediates undergo 3′-to-5′ trimming by exonucleases to generate mature piRNA lengths. Subsequently, the 3′-ends of piRNAs are 2′-O-methylated by the HEN1 methyltransferase, stabilizing the piRNA molecules. The mature primary piRNAs are then loaded onto PIWI proteins, forming functional piRNA-PIWI complexes. These complexes recognize and bind complementary transposon RNAs in the cytoplasm, initiating downstream silencing mechanisms. II. Ping-Pong Amplification Cycle: The PIWI-piRNA complex binds and cleaves complementary transposon-derived RNAs in the cytoplasm, generating secondary piRNA fragments with a characteristic 10-nt overlap at their 5′ends. These secondary piRNAs are loaded onto PIWI, forming a self-amplifying loop that exponentially enriches piRNA populations targeting active transposons, ensuring robust silencing of transposable elements. III. Transcriptional Silencing in the Nucleus: Nuclear PIWI-piRNA complexes (e.g., PIWI in flies, MIWI2 in mammals) mediate epigenetic silencing through: (1) Histone Modification: Recruitment of histone methyltransferases depositing H3K9me3 marks, promoting heterochromatin assembly; (2) DNA Methylation: Guidance of DNA methyltransferases to target loci, establishing CpG methylation at transposon promoters; (3) Heterochromatin Formation: Cooperative action of H3K9me3-bound HP1 proteins and DNA methylation stabilizes condensed chromatin states, blocking transcriptional machinery access. IV. Post-Transcriptional Silencing in the Cytoplasm: Cytoplasmic PIWI/piRNA complexes bind transposon mRNAs, leading to: Endonucleolytic cleavage (“slicing”) of target RNAs, or Translational repression via recruitment of RNA degradation or inhibition factors
Paper: Cracking the code: how piRNA pathway shapes spermatogenesis and combats male infertility. Zhidan Hong, et al. Front Cell Dev Biol. 2025;13(NA). PMC12497819, F2
Pathway figure: Integrated Mechanisms of piRNA Biogenesis and Gene Silencing Pathways
